Cellière2011 - Plasticity of TGF-β Signalling (BioModels BIOMD0000000600)

Organism: Homo sapiens
Publication: PMID 22051045
Annotated as: GO:0007179

Cellière2011 - Plasticity of TGF-β Signalling
Transforming growth factor beta (TGF-β) signalling has been implicated as an important regulator of almost all major cell behaviours, including proliferation, differentiation, cell death, and motility. It remains unclear that how the TGF-β signalling pathway accomplishes the flexibility in its responses. What and how many parameters have to be altered for cells to respond differently to perform complex tasks? This canonical response has been explored in this model, by considering the core signalling architecture of TGF-β pathway.
This model is described in the article:
Plasticity of TGF-β signaling
Cellière G, Fengos G, Hervé M, Iber D.
BMC Syst Biol. 2011 Nov 3;5:184.
Abstract:
The family of TGF-β ligands is large and its members are involved in many different signaling processes. These signaling processes strongly differ in type with TGF-β ligands eliciting both sustained or transient responses. Members of the TGF-β family can also act as morphogen and cellular responses would then be expected to provide a direct read-out of the extracellular ligand concentration. A number of different models have been proposed to reconcile these different behaviours. We were interested to define the set of minimal modifications that are required to change the type of signal processing in the TGF-β signaling network. RESULTS:
To define the key aspects for signaling plasticity we focused on the core of the TGF-β signaling network. With the help of a parameter screen we identified ranges of kinetic parameters and protein concentrations that give rise to transient, sustained, or oscillatory responses to constant stimuli, as well as those parameter ranges that enable a proportional response to time-varying ligand concentrations (as expected in the read-out of morphogens). A combination of a strong negative feedback and fast shuttling to the nucleus biases signaling to a transient rather than a sustained response, while oscillations were obtained if ligand binding to the receptor is weak and the turn-over of the I-Smad is fast. A proportional read-out required inefficient receptor activation in addition to a low affinity of receptor-ligand binding. We find that targeted modification of single parameters suffices to alter the response type. The intensity of a constant signal (i.e. the ligand concentration), on the other hand, affected only the strength but not the type of the response. CONCLUSIONS:
The architecture of the TGF-β pathway enables the observed signaling plasticity. The observed range of signaling outputs to TGF-β ligand in different cell types and under different conditions can be explained with differences in cellular protein concentrations and with changes in effective rate constants due to cross-talk with other signaling pathways. It will be interesting to uncover the exact cellular differences as well as the details of the cross-talks in future work.

Compartments: cytoplasm (size 2.3) GO:0005737; nucleus (size 1) GO:0005634; extracellular (size 1) GO:0005576

Species
- TGFbR: protein; in cytoplasm; initial 1010; InterPro IPR000333. Authors specified the receptor in the model is TGF-Beta type 1 receptor.
- TGFb_TGFbR: protein; in cytoplasm; initial 0; InterPro IPR000333; InterPro IPR016319. A complex of a ligand withing the TGF-Beta family and TGF-Beta type 1 receptor. The authors did not specify the exact ligand that they wanted in their model and only refered to it as TGF-Beta. They do specify that the receptor is type 1.
- TGFb_TGFbR_P: protein; in cytoplasm; initial 0; InterPro IPR000333; InterPro IPR016319. A complex of a ligand withing the TGF-Beta family and TGF-Beta type 1 receptor. Receptor is phosphorylated. The authors did not specify the exact ligand that they wanted in their model and only refered to it as TGF-Beta. They do specify that the receptor is type 1.
- I_Smad_TGFb_TGFbR_P: protein; in cytoplasm; initial 0; InterPro IPR017855; InterPro IPR016319; InterPro IPR000333. This complex consists of an inhibitory Smad with a SMAD domain, a TGF-beta ligand and a phosphorylated TGF-beta receptor.
- Smad: protein; in cytoplasm; initial 7000; InterPro IPR008984. InterPro annotation gives details on and source information for general Smads (including R-Smad). GeneOntology GO:0070412 reference outlines terms associated with R-Smad binding, which is the major element associated with this reaction. Gene Ontology GO:0010862 reference outlines terms associated with SMAD protein phosphorylation, a critical element of setting up SMAD_P elements. Most annotations are generalized as the model details general TGFb pathway dynamics across relevant species (i.e. Homo sapiens, Drosophila, etc.)
- Smad_P: protein; in cytoplasm; initial 0; InterPro IPR008984. InterPro annotation gives details on and source information for general Smads (including R-Smad and Co-Smad, as utilized in this reaction). GeneOntology GO:0070412 reference outlines terms associated with R-Smad binding, which is the major element associated with this reaction. Gene Ontology GO:0010862 reference outlines terms associated with SMAD protein phosphorylation, a critical element of setting up SMAD_P elements. Most annotations are generalized as the model details general TGFb pathway dynamics across relevant species (i.e. Homo sapiens, Drosophila, etc.)
- CoSmad: protein; in cytoplasm; initial 12000; InterPro IPR008984. Annotation provides information on the general Smad family.
- Smad_P_Smad_P: protein; in cytoplasm; initial 0; InterPro IPR008984. Phosphorylated version of Smad 2 or 3 complex (either homomer or heteromer). Localized to the cytoplasm. The authors were interested in Smad 2 and 3, since they are involved in the TGF-Beta pathway. So this any combination of the Smads binding to form a homodimer (ex. Smad 2 dimerizing with anouther Smad 2 molecule) or a heterodimer of Smad 2 and Smad 3.
- Smad_P_CoSmad: protein; in cytoplasm; initial 0; InterPro IPR008984; UniProt Q13485 SMAD4. InterPro annotation gives details on and source information for general Smads (including R-Smad and Co-Smad, as utilized in this reaction). GeneOntology GO:0070412 reference outlines terms associated with R-Smad binding, which is the major element associated with this reaction. Gene Ontology GO:0010862 reference outlines terms associated with SMAD protein phosphorylation, a critical element of setting up SMAD_P elements. Gene Ontology GO:0070410 references outlines terms associated with Co-Smad binding, a major element in this reaction. Uniprot Q13485 is a Homo sapien version of Smad4, the Sma
- I_Smad_mRNA2: protein; in cytoplasm; initial 0; InterPro IPR008984. Annotation provides information on the general Smad family. mRNA coding for I_Smad localized to the cytoplasm.
- I_Smad: protein; in cytoplasm; initial 0; InterPro IPR008984. Annotation provides information on the general Smad family.
- Smad_N: protein; in nucleus; initial 82000; InterPro IPR008984. InterPro annotation gives details on and source information for general Smads (including R-Smad). GeneOntology GO:0070412 reference outlines terms associated with R-Smad binding, which is the major element associated with this reaction. Gene Ontology GO:0010862 reference outlines terms associated with SMAD protein phosphorylation, a critical element of setting up SMAD_P elements. Most annotations are generalized as the model details general TGFb pathway dynamics across relevant species (i.e. Homo sapiens, Drosophila, etc.)
- Smad_P_Smad_P_N: protein; in nucleus; initial 0; InterPro IPR008984. Phosphorylated version of Smad 2 or 3 complex (either homomer or heteromer). Localized to the nucleus. The authors were interested in Smad 2 and 3, since they are involved in the TGF-Beta pathway. So this any combination of the Smads binding to form a homodimer (ex. Smad 2 dimerizing with anouther Smad 2 molecule) or a heterodimer of Smad 2 and Smad 3.
- Smad_P_N: protein; in nucleus; initial 0; InterPro IPR008984; UniProt Q13485 SMAD4. InterPro annotation gives details on and source information for general Smads (including R-Smad and Co-Smad, as utilized in this reaction). GeneOntology GO:0070412 reference outlines terms associated with R-Smad binding, which is the major element associated with this reaction. Gene Ontology GO:0010862 reference outlines terms associated with SMAD protein phosphorylation, a critical element of setting up SMAD_P elements. Most annotations are generalized as the model details general TGFb pathway dynamics across relevant species (i.e. Homo sapiens, Drosophila, etc.)
- Smad_P_CoSmad_N: protein; in nucleus; initial 0; InterPro IPR008984; UniProt Q13485 SMAD4. InterPro annotation gives details on and source information for general Smads (including R-Smad and Co-Smad, as utilized in this reaction). GeneOntology GO:0070412 reference outlines terms associated with R-Smad binding, which is the major element associated with this reaction. Gene Ontology GO:0010862 reference outlines terms associated with SMAD protein phosphorylation, a critical element of setting up SMAD_P elements. Gene Ontology GO:0070410 references outlines terms associated with Co-Smad binding, a major element in this reaction. Uniprot Q13485 is a Homo sapien version of Smad4, the Sma
- CoSmad_N: protein; in nucleus; initial 135000; InterPro IPR008984. Annotation provides information on the general Smad family. CoSmad localized to the nucleus.
- I_Smad_mRNA1: protein; in nucleus; initial 0; InterPro IPR008984. Annotation provides information on the general Smad family. mRNA coding for I_Smad localized to the nucleus.
- TGFb: in extracellular; initial 460; fixed; UniProt P36897 TGFBR1. TGF-Beta ligand. Pulled from the paper Constraint-based modeling and kinetic analysis of the Smad dependent TGF-beta signaling pathway. Deviated from published value.

Reactions
1. r1: TGFb_TGFbR => TGFbR
   rate = c * k1 * TGFb_TGFbR
   InterPro IPR000333, InterPro IPR016319, GO:0043241
   This reaction represents dissociation of the ligand TGF-beta from the TGF-beta receptor.
2. r2: TGFbR + TGFb => TGFb_TGFbR
   rate = k2 * TGFbR * TGFb
   InterPro IPR016319, InterPro IPR000333, GO:0005160, PMID 12729750
   TGF-beta binds to the TGF-beta receptor. Annotations are for TGF-beta receptor binding, the TGF-beta family and the TGF-beta receptor family.
3. r3: TGFb_TGFbR => TGFb_TGFbR_P
   rate = c * k3 * TGFb_TGFbR
   InterPro IPR000333, InterPro IPR016319, GO:0004674
   Phosphorylation of TGF-Beta type 1 receptor bound to TGF-Beta by protein serine/threonine kinase activity.
4. r4: TGFb_TGFbR_P => TGFb_TGFbR
   rate = c * k4 * TGFb_TGFbR_P
   InterPro IPR016319, InterPro IPR000333, GO:0016311
   Dephosphorylation of TGF-Beta type 1 receptor bound to TGF-Beta.
5. r5: TGFb_TGFbR_P + I_Smad => I_Smad_TGFb_TGFbR_P
   rate = c * k5 * TGFb_TGFbR_P * I_Smad
   InterPro IPR000333, InterPro IPR008984, InterPro IPR016319, GO:0070411, GO:0016311, GO:0030617
   I-Smad sequestering and dephosphorylating TGF-Beta type 1 receptor.
6. r6: I_Smad_TGFb_TGFbR_P => TGFb_TGFbR + I_Smad
   rate = c * k6 * I_Smad_TGFb_TGFbR_P
   InterPro IPR000333, InterPro IPR008984, InterPro IPR016319, GO:0043241
   I-Smad and TGF-Beta type 1 receptor dissociate from each other.
7. r7: Smad => Smad_P
   catalyst: TGFb_TGFbR_P
   modifier: Smad
   rate = c * Function_for_r7__1(k7, Smad, TGFb_TGFbR_P)
   InterPro IPR000333, InterPro IPR008984, InterPro IPR016319, GO:0060389
   Phosphorylation of Smad 2 or Smad 3.
8. r8: Smad => Smad_N
   rate = k8 * Smad
   InterPro IPR008984, GO:0007184
   Unphosphorylated Smad 2 or Smad 3 import into the nucleus.
9. r9: Smad_N => Smad
   rate = k9 * Smad_N
   InterPro IPR008984, GO:0051168
   Unphosphorylated Smad 2 or Smad 3 export from the nucleus.
10. r10: 2 Smad_P => Smad_P_Smad_P
   rate = c * k10 * Smad_P^2
   InterPro IPR008984, GO:0042803
   Smad_P represents phosphorylated Smad. Smad_P_Smad_P represents a homodimer of phosporylated Smads. This reaction represents homodimerization of phosphorylated Smads.
11. r11: Smad_P_Smad_P => 2 Smad_P
   rate = c * k11 * Smad_P_Smad_P
   InterPro IPR008984, GO:0043241
   Smad_P represents phosphorylated Smad. Smad_P_Smad_P represents a homodimer of phosporylated Smads. This reaction represents dissociation of the homodimer Smad_P_Smad_P into two phosphorylated Smads.
12. r12: Smad_P + CoSmad => Smad_P_CoSmad
   rate = c * k10 * Smad_P * CoSmad
   InterPro IPR008984, GO:0070410, GO:0070412, GO:0042803
   Smad_P represents phosphorylated Smad. Smad_P_CoSmad represents the heterodimer containing Smad_P and CoSmad. This reaction represents the binding of Smad_P and CoSmad to form the heterodimer Smad_P_CoSmad.
13. r13: Smad_P_CoSmad => Smad_P + CoSmad
   rate = c * k11 * Smad_P_CoSmad
   InterPro IPR008984, GO:0043241
   Smad_P represents phosphorylated Smad. Smad_P_CoSmad represents the heterodimer containing Smad_P and CoSmad. This reaction represents the dissociation of the Smad_P_CoSmad heterodimer into Smad_P and CoSmad.
14. r14: CoSmad => CoSmad_N
   rate = k8 * CoSmad
   InterPro IPR008984, GO:0007184
   CoSmad_N represents CoSmad located in the nucleus. This reaction represents the transport of CoSmad to the nucleus from the cytoplasm.
15. r15: CoSmad_N => CoSmad
   rate = k9 * CoSmad_N
   InterPro IPR008984, GO:0051168
   CoSmad_N represents CoSmad located in the nucleus. This reaction represents the transport of CoSmad from the nucleus to the cytoplasm.
16. r16: Smad_P_Smad_P => Smad_P_Smad_P_N
   rate = Function_for_r16__1(Smad_P_Smad_P, k12, k8)
   InterPro IPR008984, GO:0007184, PMID 12809600
   The phosphorylated Smad complex is shuttled into the nucleus. GO annotation corresponds to Smad protein import into nucleus.
17. r17: Smad_P => Smad_P_N
   rate = k8 * Smad_P
   InterPro IPR008984, GO:0007184
   Phosphorylated Smad is shuttled into the nucleus. Annotations correspond to the SMAD domain (contained within the phosphorylated Smad) and the activity of nuclear shuttling.
18. r18: Smad_P_N => Smad_P
   rate = k9 * Smad_P_N
   InterPro IPR008984, GO:0051168
   Phosphorylated Smad is shuttled from the nucleus and the cytoplasm. Annotations are for the SMAD domain present within the phosphorylated Smad and nuclear export.
19. r19: Smad_P_CoSmad => Smad_P_CoSmad_N
   rate = Function_for_r16__1(Smad_P_CoSmad, k12, k8)
   InterPro IPR008984, GO:0007184
   The phosphorylated Smad/Co-Smad complex is shuttled into the nucleus. Annotations are for the SMAD domain and for Smad protein import into the nucleus.
20. r20: Smad_P_N => Smad_N
   rate = n * k13 * Smad_P_N
   InterPro IPR008984, GO:0006470
   Nuclear Smad is dephosphorylated. Annotations are for the SMAD domain and for protein dephosphorylation.
21. r21: 2 Smad_P_N => Smad_P_Smad_P_N
   rate = n * k10 * Smad_P_N^2
   InterPro IPR008984, GO:0007183
   Phosphorylated nuclear Smads form a dimer. Annotations are for Smad protein complex assembly and for the SMAD domain contained in both Smad proteins.
22. r22: Smad_P_Smad_P_N => 2 Smad_P_N
   rate = n * k11 * Smad_P_Smad_P_N
   GO:0010862, InterPro IPR008984, GO:0043241
   Nuclear phosphorylated Smad homodimer dissociated into nuclear phosphorylated Smad monomers. InterPro annotation gives details on and source information for general Smads (including R-Smad and Co-Smad, as utilized in this reaction). Gene Ontology GO:0043241 reference outlines terms associated with protein complex disassembly. Gene Ontology GO:0010862 reference outlines terms associated with SMAD protein phosphorylation, a critical element of setting up SMAD_P elements. This reaction occurs in the nucleus. All annotations are generalized as the model details general TGFb pathway dynamics across relevant species (i.e. Homo sapiens, Drosophila, etc.)
23. r23: Smad_P_N + CoSmad_N => Smad_P_CoSmad_N
   rate = n * k10 * Smad_P_N * CoSmad_N
   InterPro IPR008984, UniProt Q13485 SMAD4, GO:0070410, GO:0010862, GO:0070412
   Nuclear phosphorylated Smad and Co-Smad heterodimerize. InterPro annotation gives details on and source information for general Smads (including R-Smad and Co-Smad, as utilized in this reaction). GeneOntology GO:0070412 reference outlines terms associated with R-Smad binding, which is the major element associated with this reaction. Gene Ontology GO:0010862 reference outlines terms associated with SMAD protein phosphorylation, a critical element of setting up SMAD_P elements. Gene Ontology GO:0070410 references outlines terms associated with Co-Smad binding, a major element in this reaction. Uniprot Q13485 is a Homo sapien version of Smad4, the Smad indicated as a Co-Smad by the model authors. This reaction occurs in the nucleus. Most annotations are generalized as the model details genera
24. r24: Smad_P_CoSmad_N => Smad_P_N + CoSmad_N
   rate = n * k11 * Smad_P_CoSmad_N
   UniProt Q13485 SMAD4, InterPro IPR008984, GO:0070410, GO:0010862, GO:0043241
   Nuclear phosphorylated Smad and Co-Smad disocciate into phosphorylated Smad and Co-Smad monomers. InterPro annotation gives details on and source information for general Smads (including R-Smad and Co-Smad, as utilized in this reaction). Gene Ontology GO:0043241 reference outlines terms associated with protein complex disassembly. Gene Ontology GO:0010862 reference outlines terms associated with SMAD protein phosphorylation, a critical element of setting up SMAD_P elements. Gene Ontology GO:0070410 references outlines terms associated with Co-Smad binding, a major element in this reaction (though unbinding is focus of reaction). Uniprot Q13485 is a Homo sapien version of Smad4, the Smad indicated as a Co-Smad by the model authors. This reaction occurs in nucleus. All annotations are genera
25. r25: (nothing) => I_Smad_mRNA1
   catalyst: Smad_P_CoSmad_N
   rate = n * Function_for_r25__1(Smad_P_CoSmad_N, h, k14, k15)
   InterPro IPR008984
   I-Smad mRNA is created in the nucleus, a process which is inhibited by the nuclear phosphorylated Smad and Co-Smad heterodimer. InterPro annotation gives details on and source information for general Smads (including I-Smads, as encoded for by the product of this reaction). This reaction occurs in the nucleus. All annotations are generalized as the model details general TGFb pathway dynamics across relevant species (i.e. Homo sapiens, Drosophila, etc.)
26. r26: I_Smad_mRNA1 => I_Smad_mRNA2
   rate = k16 * I_Smad_mRNA1
   InterPro IPR008984, GO:0051168
   Nuclear I-Smad mRNA is shuttled to the cytoplasm. InterPro annotation gives details on and source information for general Smads (including I-Smads, as encoded for by the product of this reaction). Gene Ontology GO:0006913 gives terms associated with nuclear export; this reaction involves, specifically, nucleus to cytoplasm transport. All annotations are generalized as the model details general TGFb pathway dynamics across relevant species (i.e. Homo sapiens, Drosophila, etc.)
27. r27: I_Smad_mRNA2 => (nothing)
   rate = c * k17 * I_Smad_mRNA2
   InterPro IPR008984, GO:0006401
   Cytoplasmic I-Smad mRNA is degraded. InterPro annotation gives details on and source information for general Smads (including I-Smads, as encoded for by the reactant of this reaction if not degraded as shown). Gene Ontology GO:0006401 gives the terms associated with RNA catabolic processes; this reaction specifically utilizes RNA breakdown/decay/degradation in the cytoplasm. This reaction occurs in the cytoplasm. All annotations are generalized as the model details general TGFb pathway dynamics across relevant species (i.e. Homo sapiens, Drosophila, etc.)
28. r28: (nothing) => I_Smad
   catalyst: I_Smad_mRNA2
   rate = c * Function_for_r28__1(I_Smad_mRNA2, k18)
   InterPro IPR008984
   I-Smad is generated, a process which is limited by cytoplasmi I-Smad mRNA. InterPro annotation gives details on and source information for general Smads (including I-Smads, which are given rise to in this reaction). This reaction occurs in the cytoplasm. All annotations are generalized as the model details general TGFb pathway dynamics across relevant species (i.e. Homo sapiens, Drosophila, etc.)
29. r29: I_Smad => (nothing)
   rate = c * k19 * I_Smad
   InterPro IPR008984, GO:0030163
   Degradation of I-Smad.

Functions
- Function_for_r25__1(Smad_P_CoSmad_N, h, k14, k15) = k14 * Smad_P_CoSmad_N^h / (Smad_P_CoSmad_N^h + k15^h)
- Function_for_r16__1(Smad_P_Smad_P, k12, k8) = k12 * k8 * Smad_P_Smad_P
- Function_for_r28__1(I_Smad_mRNA2, k18) = k18 * I_Smad_mRNA2
- Function_for_r7__1(k7, Smad, TGFb_TGFbR_P) = k7 * Smad * TGFb_TGFbR_P

Parameters
h = 2.06; k1 = 0.00446; k2 = 4.39e-06; k3 = 0.324; k4 = 0.00192; k7 = 9.35e-06; k8 = 0.0104; k9 = 0.00075; k10 = 5.12e-08; k11 = 0.00923; k12 = 0.0513; k13 = 0.00164
k5 = 0.000549; k6 = 1.29e-05; k14 = 0.038; k15 = 28.52; k16 = 0.0214; k17 = 8.05e-05; k18 = 0.0434; k19 = 0.000412